Organism: Homo sapiens
Assembly: Heterodimer

Components:
CAPRIN1 (Caprin-1, UniProt Q14444), 1 copy
G3BP2 (Ras GTPase-activating protein-binding protein 2, UniProt Q9UN86), 1 copy

EC: 3.6.4.12, 3.6.4.13
Rhea reactions: RHEA:13065
hu.MAP: huMAP3_05303.1
Evidence: biological system reconstruction evidence based on paralogy evidence used in manual assertion (ECO:0005546)
References: PMID 36279435, PMID 38492217, PMID 34901782, PMID 27022092, PMID 17210633, PMID 32302571, PMID 32302572, PMID 23279204

Complex: CAPRIN1-G3BP2, stress granules assembly regulating complex
Complex Portal accession: CPX-18979
Also called: G3BP2-RNG105 complex; G3BP-CAPRIN1 complex; G3BP2-GPIAP1 complex; G3BP2-GPIP137 complex; G3BP2-M11S1 complex

Complex promotes stress granule (SG) formation, a process key to regulating gene expression during cellular stress. Colocalizes in cytoplasmic RNA granules on microtubules and when overexpressed, promotes SG assembly through RNA binding and induction of EIF2A (Q9BY44) phosphorylation. Polyadenylated mRNAs, eukaryotic initiation factors (eIFs), and RNA-binding proteins (RBPs) can localize into stress granules in response to a variety of stress-related stimuli leading to the accumulation of translationally stalled mRNA, and dysregulation in mRNA translation plays an important role in the pathogenesis of several neurodevelopmental diseases.

Properties: G3BP2 contains an RNA-binding domain comprising an RNA-recognition motif and multiple RGG motifs, which interact with 40S ribosomal subunits and are required for SG formation, as well as an N-terminal NTF2-like domain that binds an evolutionarily conserved 29-residue peptide motif at the beginning of CAPRIN1’s N-terminal HR-2 domain. CAPRIN1’s C-terminal RNA-binding domain is required for the induction of SGs and for its entry into them. CAPRIN1 and USP10 (Q14694) bind to the same hydrophobic pocket on G3BP2’s NTF2-like domain in a mutually exclusive manner, exerting antagonistic effects on SGs; the USP10-G3BP2 (CPX-26723) interaction inhibits SG formation, illustrating a “yin-and-yang” regulatory mechanism in SG assembly.

Gene Ontology: cytoplasmic stress granule (GO:0010494); positive regulation of stress granule assembly (GO:0062029); RNA binding (GO:0003723); membraneless organelle assembly (GO:0140694)